MetaCyc pathway: 5-methoxy-6-methylbenzimidazolyl adenosylcobamide biosynthesis from adenosylcobinamide-GDP

3 reactions in ModelSEED biochemistry, ordered through shared intermediates.

1. rxn42384 | unnamed reaction | Nicotinate ribonucleotide + 5-methoxy-6-methylbenzimidazole <=> H+ + Niacin + 5-methoxy-6-methylbenzimidazole ribotide phosphate
2. rxn42470 | unnamed reaction | Adenosylcobinamide-GDP + 5-methoxy-6-methylbenzimidazole ribotide phosphate <=> 2 H+ + GMP + 5-methoxy-6-methylbenzimidazolyl cobamide 5'-phosphate | EC 2.7.8.26
3. rxn45140 | unnamed reaction | H2O + 5-methoxy-6-methylbenzimidazolyl cobamide 5'-phosphate <=> Phosphate + 5-methoxy-6-methylbenzimidazolyl cobamide

Classes: Adenosylcobamide Biosynthesis; Cobamide de novo Biosynthesis; Cobamide Biosynthesis; Vitamin Biosynthesis; Cofactor, Prosthetic Group, Electron Carrier, and Vitamin Biosynthesis